RPS11: innate immunity interactions
Curated in InnateDB. Organism: Homo sapiens.

APP physically associates with RPS11 (physical association). protein array, PMID 21832049
RNF2 (RING1B) physically associates with RPS11 (physical association). anti bait coimmunoprecipitation, epithelial cell, prostate gland, PMID 24457600